A compound

## Properties
* Formula: C2H4O2S
* Exact mass: 91.9932
* Mol weight: 92.12

## Reactions
* 3-Chloro-L-alanine + this compound <=> S-Carboxymethyl-L-cysteine + Cl- (R04003, EC 4.5.1.5)

The compound described above: Thioglycolate
KEGG compound C02086
Also called: Mercaptoacetic acid; Mercaptoethanoic acid; Thioglycolic acid

## Cross-references
* CAS: 68-11-1
* PubChem: 5171
* ChEBI: 30065
* PDB-CCD: MCR[PDBj]
* J-GLOBAL: J4.856I
